# CCDC175
Organism: Homo sapiens
Identifier: P0C221
Protein name: Coiled-coil domain-containing protein 175

Regulation collected from pathway and interaction resources:
1. AR (Androgen receptor) regulates transcription of CCDC175 [HTRIdb; PMID 20610535]